Molecular tug of war between immunity and fertility: Emergence of conserved signaling pathways and regulatory mechanisms
The molecular tug of war between immunity and fertility: Emergence of conserved signaling pathways and regulatory mechanisms. Nikki Naim, et al. Bioessays. ;42(12):e2000103-e2000103. PMC8219210, F3

Molecular determinants governing the fertility-immunity axis in invertebrates. There is extensive literature documenting the mutual impacts of reproductive activity and immunity in invertebrates. Studies in the fruit fly, D. melanogaster (top), and the nematode, C. elegans (bottom), have begun to reveal the underlying molecular pathways. In D. melanogaster (top panel), major endocrine signaling cascades, the juvenile hormone (JH) pathway and the 20 hydroxy ecdysterone (20E) pathway, that control growth and maturation, have antagonistic impacts on fertility and immunity. JH promotes reproduction and inhibits immunity, along with the conserved growth regulator, the insulin/IGF1 signaling (IIS) pathway, whereas, 20E acts as an immune activator. The IIS pathway also inhibits immune activity and supports reproductive health in C. elegans (bottom panel). Recent studies in worms have also identified transcription factors with roles in this relationship. TCER-1, worm homolog of human transcription elongation and splicing factor, TCERG1, promotes reproductive fitness and represses innate immunity. CEH-60 and UNC-62, worm orthologs of the TALE class of homeodomain proteins, PBX and MEIS, act in a complex to mediate fat transport into oocytes, and to repress innate-immune genes’ expression, facilitating allocation of lipids towards fertility.

Text mining of the figure suggests these Caenorhabditis elegans genes: tcer-1, ceh-60, unc-62
